Cytosolic calcium ion concentration elevation (through IP3 receptor) ( GPCR GroupI metabotropic glutamate receptor signaling pathway )

Organism: Homo sapiens
Source: INOH (Pathway Commons 12) MI0025109; GO: obsolete positive regulation of cytosolic calcium ion concentration involved in phospholipase C-activating G protein-coupled signaling pathway (GO:0051482)

References, PMID: 11672421

Steps in order:

Reaction 1: Binding
Reaction: IP3 receptor [integral component of endoplasmic reticulum membrane] + IP3 [extrinsic component of cytoplasmic side of plasma membrane] → IP3:IP3 receptor {form 1} [endoplasmic reticulum]
Where:
  IP3 receptor (as a complex) = complex of 4 IP3 receptor
  IP3 receptor: any of ITPR1, ITPR3
  IP3 = 1D-myo-inositol 1,4,5-trisphosphate
  IP3:IP3 receptor {form 1} = complex of IP3 receptor, IP3
References, PMID: 11752597, 15343367, 12461567, 11672421, 15023366
Followed by: step 2

Reaction 2: Translocation
Reaction: calcium ion [endoplasmic reticulum ( extrinsic to internal side of membrane )] → calcium ion [cytosol]
Regulated by: IP3 receptor [integral component of endoplasmic reticulum membrane]
Where:
  calcium ion = calcium(II)
References, PMID: 11752597, 15343367, 12461567, 11672421

Genes (2): ITPR1, ITPR3